Mmd2 (MGI:MGI:1922354)
Organism: Mus musculus
Type: Gene Ontology causal activity model

Other statements:
- Mmd2 (located in perinuclear region of cytoplasm) [PMID 22500632]